Adenosine (cpd00182) in ModelSEED biochemistry

formula C10H13N5O4, charge 0, mass 267.0; SMILES Nc1ncnc2c1ncn2[C@@H]1O[C@H](CO)[C@@H](O)[C@H]1O; InChIKey OIRDTQYFTABQOQ-KQYNXXCUSA-N

Synonyms: (2R,3R,4S,5R)-2-(6-aminopurin-9-yl)-5-(hydroxymethyl)oxolane-3,4-diol; 6-Amino-9-beta-D-ribofuranosyl-9H-purine; 9-beta-D-Ribofuranosidoadenine; 9-beta-D-Ribofuranosyl-9H-purin-6-amine; 9-beta-D-ribofuranosidoadenine; 9-beta-D-ribofuranosyl-9H-purin-6-amine; Ade-Rib; Adenine Deoxyribonucleoside

KEGG C00212; MetaCyc ADENOSINE; ChEBI 16335; BiGG adn

Formed in:
- H2O + AMP => Phosphate + Adenosine (rxn00132, EC 3.1.3.5)
- H2O + S-Adenosyl-homocysteine <=> Homocysteine + Adenosine (rxn00141, EC 3.3.1.1)
- H2O + 3'-AMP <=> Phosphate + Adenosine (rxn01139, EC 3.1.3.6)
- AMP + Thymidine <=> Adenosine + dTMP (rxn01147, EC 2.7.1.114)
- H+ [outside] + Adenosine [outside] <=> H+ [inside] + Adenosine [inside] (rxn05318)
- Adenosine [inside] <=> Adenosine [outside] (rxn08069)
- H+ [outside] + Adenosine [third compartment] <=> H+ [inside] + Adenosine [inside] (rxn12381)
- H2O + S-Adenosyl-homocysteine <=> Adenosine + Homocysteine (rxn33978, EC 3.3.1.1)
- H2O + S-Adenosyl-L-methionine <=> L-Methionine + H+ + Adenosine (rxn44344, EC 3.13.1.8)
- H2O + AMP 2'-phosphate <=> Phosphate + Adenosine (rxn46602)
- a 3'-end uridylyl-adenosine-RNA <=> Adenosine + a 3'-end 2',3'-cyclophospho-uridine-RNA (rxn56421)
- AMP + Inosine <=> IMP + Adenosine (rxn56745)
- Adenosine [outside] + 2 Na+ [outside] <=> Adenosine [inside] + 2 Na+ [inside] (rxn56811)
- Adenosine [outside] + Na+ [outside] <=> Adenosine [inside] + Na+ [inside] (rxn56815)
- H2O + Coalpha-[alpha-(adenin-7-yl)]-Cobeta-adenosylcobamide <=> Adenosine + Adenosyl cobinamide phosphate (rxn57107)
- H+ + alpha-Ribazole 5'-phosphate + Coalpha-[alpha-(adenin-7-yl)]-Cobeta-adenosylcobamide <=> Adenosine + adenosylcobalamin 5'-phosphate (rxn57177)
- H2O + (R)-S-adenosyl-L-methionine <=> L-Methionine + H+ + Adenosine (rxn57296)
- Adenine + Inosine <=> Adenosine + HYXN (rxn59863)
Consumed in:
- ATP + Adenosine <=> ADP + AMP + H+ (rxn00134, EC 2.7.1.20, 2.7.1.74)
- H2O + Adenosine <=> D-Ribose + Adenine (rxn00927, EC 3.2.2.1, 3.2.2.7)
- H2O + H+ + Adenosine => NH3 + Inosine (rxn01137, EC 3.5.4.4)
- Phosphate + Adenosine <=> Adenine + Ribose 1-phosphate (rxn01138, EC 2.4.2.1)
- Adenosine + Selenohomocysteine => H2O + Se-Adenosylselenohomocysteine (rxn03378, EC 3.3.1.1)
- 2 O2 + 4 H+ + Adenosine => 2 H2O2 + 9-Riburonosyladenine (rxn03965, EC 1.1.3.39)
- O2 + Adenosine => H2O2 + 5'-Dehydroadenosine (rxn03966, EC 1.1.3.39)
- GTP + Adenosine <=> AMP + GDP + H+ (rxn10768)
- Adenosine + dGTP <=> AMP + H+ + dGDP (rxn10769)
- H2O + 2 O2 + Adenosine => 2 H2O2 + H+ + 9-Riburonosyladenine (rxn11659, EC 1.1.3.39)
- H2O + Adenosine => Adenine + beta-D-Ribofuranose (rxn15162, EC 3.2.2.1, 3.2.2.7)
- H2O + Adenosine => Adenine + RIBOSE (rxn19072, EC 3.2.2.7)
- Adenosine + Chorismate + UNKNOWN <=> 6-amino-6-deoxyfutalosine (rxn22790)
- Adenosine + FADH2 + 3-Methylbut-2-enal => H2O + FAD + Isopentenyl adenosine (rxn23966, EC 1.5.99.12)
- Adenosine + FADH2 + 3-methyl-4-trans-hydroxy-2-butenal => H2O + FAD + trans-Zeatin riboside (rxn23971, EC 1.5.99.12)
- H2O + Adenosine => Adenine + Ribose (rxn30599)
- Adenosine + FADH2 + 3-Methylbut-2-enal => FAD + Indolepyruvate (rxn30845)
- H+ + Adenosine + Halima-5(6),13-dien-15-yl diphosphate => PPi + 1-tuberculosinyladenosine (rxn52197)
- H+ + Adenosine + Halima-5(6),13-dien-15-yl diphosphate => PPi + 1-tuberculosinyladenosine (rxn59402)